Pathway: biotin biosynthesis
Organism: Pseudomonas paraeruginosa (strain DSM 24068 / PA7) (Pseudomonas aeruginosa (strain PA7))

Class: Cofactor biosynthesis

Member: Malonyl-[acyl-carrier protein] O-methyltransferase, gene bioC (PSPA7_0603), UniProt A6UYW3, EC 2.1.1.197
  malonyl-[ACP] + S-adenosyl-L-methionine = malonyl-[ACP] methyl ester + S-adenosyl-L-homocysteine [RHEA:17105]
  Function: Converts the free carboxyl group of a malonyl-thioester to its methyl ester by transfer of a methyl group from S-adenosyl-L-methionine (SAM). It allows to synthesize pimeloyl-ACP via the fatty acid synthetic pathway.
  Evidence for the pathway: by sequence model
Member: 8-amino-7-oxononanoate synthase, gene bioF (PSPA7_0601), UniProt A6UYW1, EC 2.3.1.47
  6-carboxyhexanoyl-[ACP] + L-alanine + H(+) = (8S)-8-amino-7-oxononanoate + holo-[ACP] + CO2 [RHEA:42288]
  Cofactors: pyridoxal 5'-phosphate
  Evidence for the pathway: by sequence model

Sub-pathway: biotin from 7,8-diaminononanoate
Step 1 of 2: ATP-dependent dethiobiotin synthetase BioD, gene bioD (PSPA7_0604), UniProt A6UYW4, EC 6.3.3.3
  (7R,8S)-7,8-diammoniononanoate + CO2 + ATP = (4R,5S)-dethiobiotin + ADP + phosphate + 3 H(+) [RHEA:15805]
  Cofactors: Mg(2+)
  Location: Cytoplasm
  Evidence for the pathway: by sequence model
Step 2 of 2: Biotin synthase, gene bioB (PSPA7_0600), UniProt A6UYW0, EC 2.8.1.6
  (4R,5S)-dethiobiotin + (sulfur carrier)-SH + 2 reduced [2Fe-2S]-[ferredoxin] + 2 S-adenosyl-L-methionine = (sulfur carrier)-H + biotin + 2 5'-deoxyadenosine + 2 L-methionine + 2 oxidized [2Fe-2S]-[ferredoxin] [RHEA:22060]
  Cofactors: [4Fe-4S] cluster, [2Fe-2S] cluster
  Function: Catalyzes the conversion of dethiobiotin (DTB) to biotin by the insertion of a sulfur atom into dethiobiotin via a radical-based mechanism.
  Evidence for the pathway: by sequence model
